# Cytomycin
KEGG compound C01567

Properties:
* Formula: C17H23N7O5
* Exact mass: 405.1761
* Mol weight: 405.41

Cross-references:
* CAS: 2005-98-3
* PubChem: 4724
* ChEBI: 4071
* J-GLOBAL: J55.678E
